Pathway: ergosterol biosynthesis
Organism: Eremothecium gossypii (strain ATCC 10895 / CBS 109.51 / FGSC 9923 / NRRL Y-1056) (Yeast) (Ashbya gossypii)

Class: Steroid metabolism

Sub-pathway: ergosterol from zymosterol
Step 1 of 5: Sterol 24-C-methyltransferase, gene ERG6 (ADR196W), UniProt Q759S7, EC 2.1.1.41
  zymosterol + S-adenosyl-L-methionine = fecosterol + S-adenosyl-L-homocysteine + H(+) [RHEA:21128]
  Function: Catalyzes the methyl transfer from S-adenosyl-methionine to the C-24 of zymosterol to form fecosterol.
Step 3 of 5: Delta(7)-sterol 5(6)-desaturase, gene ERG3 (AFR151C), UniProt Q754B9, EC 1.14.19.20
  a Delta(7)-sterol + 2 Fe(II)-[cytochrome b5] + O2 + 2 H(+) = a Delta(5),Delta(7)-sterol + 2 Fe(III)-[cytochrome b5] + 2 H2O [RHEA:54320]
  Cofactors: Fe cation
  Location: Endoplasmic reticulum membrane; Multi-pass membrane protein
  Function: Catalyzes the introduction of a C-5 double bond in the B ring of ergosterol. May contribute to the regulation of ergosterol biosynthesis.
